Relations of Homo sapiens MIR375 in Comparative Toxicogenomics Database, through Pathway Commons
Gene-to-gene relations here were derived automatically, often by joining two papers through a shared chemical. They need not mean that one gene acts on the other.

MIR375 controls expression of AHR [PMID 23455502]; TSLP [PMID 23455502].
MIR375 is affected by Radon [PMID 23294299]; Resveratrol [PMID 22016468]; Zinc deficiency [PMID 22171008, 22689922]; alpha phellandrene [PMID 25075043]; arsenite(3-) [PMID 22728250]; benzo[a]pyrene [PMID 27901495]; cadmium atom [PMID 24376830]; chromium(6+) [PMID 35101437]; ethanol [PMID 21878650]; ethylparaben [PMID 30481674]; folic acid [PMID 28752528]; methamidophos [PMID 30602960]; sporidesmin A [PMID 28193462].